Text mining of the figure suggests these Homo sapiens genes: LILRB2, APOE, LDLR, LILRB1, LILRB3, LILRB4, TRAF2, STAT3, IKZF1, MIR103A2, FTO, RELT, PFKFB1, ARG1, NFATC1, BCR

Caption: Roles of LILRBs in hematological malignancies. (A-E) The schematic diagrams illustrate the functional roles of LILRBs in hematologic malignancies, depicting their interactions with specific ligands, activation of downstream signaling pathways, and subsequent modulation of tumor cell proliferation, migration, and T-cell function across distinct disease contexts: (A) acute myeloid leukemia (AML), (B) multiple myeloma (MM), (C) chronic lymphocytic leukemia (CLL), (D) acute T-cell leukemia (ATL), and (E) cutaneous T-cell lymphoma (CTCL)
Paper: Inhibitory leukocyte immunoglobulin-like receptors, subfamily B (LILRBs) in human diseases: structure, roles, mechanisms, and clinical applications. Yuxiu Zhang, et al. Theranostics. 2025;15(16). PMC12374591, F3
Pathway figure: LILRBs in hematological malignancies
